A human signalling or metabolic network element (an asterisk marks a variant)

Definition
E6 -> JAG1 -> NOTCH -> (NICD+RBPJ+MAML) => (HES1,HEY1)

Steps
1. E6 (Alphapapillomavirus protein E6) activates JAG1.
2. JAG1 activates NOTCH (NOTCH1, NOTCH2, NOTCH3, NOTCH4).
3. NOTCH leads to (NICD+RBPJ+MAML) (Notch intracellular domain+(RBPJ, RBPJL)+(MAML1, MAML2, MAML3)).
4. (NICD+RBPJ+MAML) induces expression of (HES1,HEY1).

Perturbants
* K21807 (E6)  E6; HPV protein E6

Metabolites
* Notch intracellular domain (C22528)

Genes
* JAG1; jagged 1 (GeneID 182)
* NOTCH1; notch 1 (GeneID 4851)
* NOTCH2; notch 2 (GeneID 4853)
* NOTCH3; notch 3 (GeneID 4854)
* NOTCH4; notch 4 (GeneID 4855)
* RBPJ; recombination signal binding protein for immunoglobulin kappa J region (GeneID 3516)
* RBPJL; recombination signal binding protein for immunoglobulin kappa J region like (GeneID 11317)
* MAML1; mastermind like transcriptional coactivator 1 (GeneID 9794)
* MAML2; mastermind like transcriptional coactivator 2 (GeneID 84441)
* MAML3; mastermind like transcriptional coactivator 3 (GeneID 55534)
* HES1; hes family bHLH transcription factor 1 (GeneID 3280)
* HEY1; hes related family bHLH transcription factor with YRPW motif 1 (GeneID 23462)

Name of this network: HPV E6 to Notch signaling pathway
KEGG network element N00380, Homo sapiens
Type: Pathogen

Network maps
* NOTCH signaling (nt06511)
* Human papillomavirus (HPV) (nt06166)

Pathways
* Human papillomavirus infection (hsa05165)

Diseases
* Cervical cancer (H00030)

References
* Chen J. Signaling pathways in HPV-associated cancers and therapeutic implications. Rev Med Virol 25 Suppl 1:24-53 (2015) doi:10.1002/rmv.1823
* Veeraraghavalu K et al. Papillomavirus-mediated neoplastic progression is associated with reciprocal changes in JAGGED1 and manic fringe expression linked to notch activation. J Virol 78:8687-700 (2004) doi:10.1128/JVI.78.16.8687-8700.2004
